Regulon: ScrR regulon
Organism: Pediococcus pentosaceus ATCC 25745
Source: RegPrecise 3
Regulator type: Transcription factor
Regulation mode: repressor
Size: 6 genes in 2 operons
Method: comparative genomics reconstruction; positions are relative to the first gene's start codon
Biological process: Sucrose utilization
Effector: Sucrose-6-phosphate
Regulator family: LacI
Regulator locus tag: PEPE_0520
Regulog: ScrR - Lactobacillaceae

Regulated operons:
- scrA-agaB-scrK. Sites: TATGTCAATCGTTTGACATT at -193 (score 6.5); TGTATCAAACGCTTGACATA at -104 (score 6.1). Genes: scrA (PEPE_0518): Sucrose-specific PTS system, EIIABC component (EC 2.7.1.69); agaB (PEPE_0517): Alpha-galactosidase (EC 3.2.1.22); scrK (PEPE_0516): Fructokinase (EC 2.7.1.4).
- scrB-scrR-agl4. Sites: TATGTCAAGCGTTTGATACA at -171 (score 6); AATGTCAAACGATTGACATA at -82 (score 6.4). Genes: scrB (PEPE_0519): Sucrose-6-phosphate hydrolase (EC 3.2.1.26); scrR (PEPE_0520): Sucrose utilization transcriptional regulator ScrR, LacI family; agl4 (PEPE_0521): Oligo-1,6-glucosidase (EC 3.2.1.10).
